SynGO synapse annotation of Reln
GO-CAM causal activity model. Organism: Mus musculus.
Rationale: Figures 2-4: 3D structures of spines of 8-week-old WT, Reelin-OE (overexpressing) and Dab1-cKO GFP/DAB-labeled granule cells were reconstructed with FIB/SEM microscopy. Reelin and Dab1 both altered newborn granule cells dendritic spine morphology. Authors conclude from these analyses that "This proves that spines are more irregularly shaped in 8-9 weeks Reelin-OE and Dab1-cKO neurons, and suggests that spine structural maturation is affected by the Reelin signaling. Synapse sphericity was smaller in Reelin-OE mice at 8-9 weeks, indicating greater complexity (Fig.4d).". Experimental description: M&M: "Conditional knockout Dab1 mice (Dab1-cKO) (Pramatarova et al. 2008) and Reelin-overexpressing (Reelin-OE, gamma strain) (Pujadas et al. 2010) mice were maintained on a C57BL/6 J background. "
Gene products: Reln

Annotated activities:
1. activity of Reln [electron microscopy, knockout: PMID 27624722]
   part of: regulation of synapse maturation [PMID 27624722]